hsd11b1la (ZFIN:ZDB-GENE-040426-1002)
GO-CAM causal activity model. Organism: Danio rerio.

Annotated activities:
- hsd11b1la has steroid dehydrogenase activity [sequence similarity: PMID 15358559]